3-phosphoinositide biosynthesis
Source: HumanCyc, through Pathway Commons. Organism: Homo sapiens.
Genes (27): CDIPT, FIG4, PI4K2A, PI4K2B, PI4KA, PI4KB, PIK3C2A, PIK3C2B, PIK3C2G, PIK3C3, PIK3CA, PIK3CB, PIK3CD, PIK3CG, PIK3R1, PIK3R2, PIK3R3, PIK3R4, PIK3R5, PIK3R6, PIKFYVE, PIP4K2B, PIP5K1A, PIP5K1B, PIP5K1C, PIP5KL1, SACM1L
Small molecules (21): 1,2-diacyl-sn-glycerol 3-phosphate; 1-phosphatidyl-1D-myo-inositol 3,4,5-trisphosphate; 1-phosphatidyl-1D-myo-inositol 3,4-bisphosphate; 1-phosphatidyl-1D-myo-inositol 3,5-bisphosphate; 1-phosphatidyl-1D-myo-inositol 3-phosphate; 1-phosphatidyl-1D-myo-inositol 4,5-bisphosphate; 1-phosphatidyl-1D-myo-inositol 4-phosphate; CDP-diacylglycerol; a 1-phosphatidyl-1D-myo-inositol; adenosine; calcium(2+); cytidine 5'-monophosphate(2-); diphosphoric acid; heparin; hydrogenphosphate; magnesium(2+); manganese(2+); myo-inositol; spermine(4+); wortmannin; zinc(2+)
The pairs below are inferred automatically from reactions and complexes. Any citations are for those, not for the pair itself.

Relations between its molecules:
adenosine affects PI4K2A [PMID 11244087, 11279162].
Each of magnesium(2+), calcium(2+) affects CDIPT [PMID 8110188, 9407135]; PIK3C2B [PMID 9830063].
Each of heparin, spermine(4+) affects PIP5K1A [PMID 2170402, 8869744].
manganese(2+) affects CDIPT [PMID 8110188, 9407135]; PIK3C3, PIK3R4 [PMID 7628435, 14681455, 16467569].
1,2-diacyl-sn-glycerol 3-phosphate affects PIP5K1A [PMID 2170402, 8157686].
Each of zinc(2+), diphosphoric acid, hydrogenphosphate affects CDIPT [PMID 8110188, 9407135].
wortmannin affects PI4KB [PMID 9020160, 9148941, 9584208]; PIK3C2B [PMID 9830063]; PIK3C3, PIK3R4 [PMID 7628435]; PIK3CA [PMID 16227402, 19036708]; PIK3CG, PIK3R6 [PMID 7624799, 16476736]; PIK3R1 [PMID 19036708].
CDIPT catalyses a step that precedes the step catalysed by PI4K2A [PMID 164238, 2425833, 8110188, 8662589, 9407135, 11279162 and 1 more]; PI4K2B, PI4KA [PMID 8110188, 9148941, 9407135, 10101268, 12324459]; PI4KB [PMID 164238, 2425833, 8110188, 8662589, 9148941, 9407135 and 1 more]; PIK3C3 [PMID 2425833, 7624799, 7628435, 7713498, 8110188, 8246984 and 12 more]; PIK3CG [PMID 2425833, 7624799, 7628435, 7713498, 8110188, 8246984 and 5 more]; PIK3R4 [PMID 7628435, 8110188, 9407135, 15602573, 18725538, 19270696 and 4 more].
FIG4 catalyses a step that precedes the step catalysed by SACM1L [PMID 14527956, 17556371, 18950639].
PI4K2A catalyses a step that precedes the step catalysed by PIK3C2A [PMID 164238, 7624799, 7713498, 8246984, 8662589, 9113989 and 21 more]; PIK3C2B [PMID 164238, 7624799, 7713498, 8246984, 8662589, 9113989 and 17 more]; PIK3C2G [PMID 164238, 7624799, 7713498, 8246984, 8662589, 9113989 and 21 more]; PIK3R5 [PMID 164238, 2174051, 7624799, 7713498, 8246984, 8662589 and 23 more]; PIK3R6 [PMID 7624799, 9113989, 9286278, 9514948, 9516481, 9830063 and 11 more]; PIP4K2B [PMID 164238, 7852364, 8662589, 8841185, 8955136, 11279162 and 1 more]; PIP5K1A [PMID 164238, 1850246, 1851250, 2170402, 2174884, 7852364 and 23 more]; PIP5K1B, PIP5K1C [PMID 164238, 1850246, 1851250, 2174884, 7852364, 8042983 and 26 more]; PIP5KL1 [PMID 11279162].
PI4K2B catalyses a step that precedes the step catalysed by PIK3C2A [PMID 7624799, 9113989, 9286278, 9337861, 9405935, 9514948 and 17 more]; PIK3C2B, PIK3R5, PIK3R6 [PMID 7624799, 9113989, 9286278, 9514948, 9516481, 9830063 and 11 more]; PIK3C2G [PMID 7624799, 9113989, 9247130, 9286278, 9405935, 9514948 and 16 more]; PIP4K2B, PIP5KL1 [PMID 12324459]; PIP5K1A [PMID 2170402, 9211928, 11279162, 11923287, 12324459, 12422219 and 12 more]; PIP5K1B, PIP5K1C [PMID 9211928, 9535851, 11279162, 11923287, 12324459, 12422219 and 12 more].
PI4KA catalyses a step that precedes the step catalysed by PIK3C2A [PMID 9148941, 9337861, 9405935, 9516481, 9878262, 10101268 and 6 more]; PIK3C2B [PMID 9148941, 9830063]; PIK3C2G [PMID 9148941, 9247130, 9405935, 9516481, 9878262, 10101268 and 6 more]; PIK3R5, PIK3R6, PIP4K2B, PIP5KL1 [PMID 9148941]; PIP5K1A [PMID 2170402, 9148941]; PIP5K1B, PIP5K1C [PMID 9148941, 9535851].
PI4KB catalyses a step that precedes the step catalysed by PIK3C2A [PMID 164238, 7624799, 7713498, 7961848, 8246984, 8662589 and 18 more]; PIK3C2B [PMID 164238, 7624799, 7713498, 7961848, 8246984, 8662589 and 10 more]; PIK3C2G [PMID 164238, 7624799, 7713498, 7961848, 8246984, 8662589 and 19 more]; PIK3R5 [PMID 164238, 2174051, 7624799, 7713498, 8246984, 8662589 and 11 more]; PIK3R6, PIP5KL1 [PMID 9148941]; PIP4K2B [PMID 164238, 7852364, 8662589, 8841185, 8955136, 9043658 and 6 more]; PIP5K1A [PMID 164238, 1850246, 1851250, 2170402, 2174884, 7852364 and 12 more]; PIP5K1B, PIP5K1C [PMID 164238, 1850246, 1851250, 2174884, 7852364, 7961848 and 12 more].
Each of PIK3C3, PIK3R4 catalyses a step that precedes the step catalysed by PIKFYVE [PMID 7628435, 8999962, 10419465, 10567352, 10766823, 10805725 and 5 more].
PIK3CG catalyses a step that precedes the step catalysed by PIKFYVE [PMID 17956977].
PIP4K2B catalyses a step that precedes the step catalysed by PIK3CA [PMID 164238, 1374684, 1381348, 2174051, 2466336, 2833705 and 133 more]; PIK3CB, PIK3R3 [PMID 164238, 1374684, 1381348, 2174051, 2466336, 2833705 and 129 more]; PIK3CD [PMID 164238, 1372019, 1374684, 1381348, 2174051, 2466336 and 132 more]; PIK3CG [PMID 164238, 1374684, 1381348, 2174051, 2466336, 2833705 and 132 more]; PIK3R1 [PMID 164238, 1372019, 1374684, 1381348, 2174051, 2466336 and 133 more]; PIK3R2, PIK3R5 [PMID 164238, 1374684, 1381348, 2174051, 2466336, 2833705 and 127 more]; PIK3R6 [PMID 1374684, 1381348, 2466336, 2833705, 7543144, 7624799 and 119 more].
PIP5K1A catalyses a step that precedes the step catalysed by PIK3CA [PMID 164238, 1374684, 1381348, 1652056, 2170402, 2174051 and 178 more]; PIK3CB [PMID 164238, 1374684, 1381348, 1652056, 2170402, 2174051 and 172 more]; PIK3CD [PMID 164238, 1372019, 1374684, 1381348, 2170402, 2174051 and 144 more]; PIK3CG [PMID 164238, 1374684, 1381348, 1652056, 2170402, 2174051 and 172 more]; PIK3R1 [PMID 164238, 1372019, 1374684, 1381348, 1652056, 2170402 and 180 more]; PIK3R2, PIK3R5 [PMID 164238, 1374684, 1381348, 2170402, 2174051, 2466336 and 139 more]; PIK3R3 [PMID 164238, 1374684, 1381348, 2170402, 2174051, 2466336 and 141 more]; PIK3R6 [PMID 1374684, 1381348, 1652056, 2170402, 2466336, 2833705 and 159 more].
PIP5K1B catalyses a step that precedes the step catalysed by PIK3CA [PMID 164238, 1374684, 1381348, 1652056, 2174051, 2466336 and 177 more]; PIK3CB [PMID 164238, 1374684, 1381348, 1652056, 2174051, 2466336 and 175 more]; PIK3CD [PMID 164238, 1372019, 1374684, 1381348, 2174051, 2466336 and 144 more]; PIK3CG [PMID 164238, 1374684, 1381348, 1652056, 2174051, 2466336 and 175 more]; PIK3R1 [PMID 164238, 1372019, 1374684, 1381348, 1652056, 2174051 and 179 more]; PIK3R2, PIK3R5 [PMID 164238, 1374684, 1381348, 2174051, 2466336, 2833705 and 139 more]; PIK3R3 [PMID 164238, 1374684, 1381348, 2174051, 2466336, 2833705 and 141 more]; PIK3R6 [PMID 1374684, 1381348, 1652056, 2466336, 2833705, 7543144 and 162 more].
PIP5K1C catalyses a step that precedes the step catalysed by PIK3CA [PMID 164238, 1374684, 1381348, 1652056, 2174051, 2466336 and 181 more]; PIK3CB [PMID 164238, 1374684, 1381348, 1652056, 2174051, 2466336 and 175 more]; PIK3CD [PMID 164238, 1372019, 1374684, 1381348, 2174051, 2466336 and 144 more]; PIK3CG [PMID 164238, 1374684, 1381348, 1652056, 2174051, 2466336 and 175 more]; PIK3R1 [PMID 164238, 1372019, 1374684, 1381348, 1652056, 2174051 and 183 more]; PIK3R2, PIK3R5 [PMID 164238, 1374684, 1381348, 2174051, 2466336, 2833705 and 139 more]; PIK3R3 [PMID 164238, 1374684, 1381348, 2174051, 2466336, 2833705 and 141 more]; PIK3R6 [PMID 1374684, 1381348, 1652056, 2466336, 2833705, 7543144 and 162 more].
PIP5KL1 catalyses a step that precedes the step catalysed by PIK3CA, PIK3R1 [PMID 19036708]; PIK3CB, PIK3R3 [PMID 8246984, 11752399, 11916960]; PIK3CD, PIK3R2 [PMID 9113989]; PIK3CG [PMID 7624799, 12507995, 16476736]; PIK3R5 [PMID 12507995]; PIK3R6 [PMID 7624799, 16476736].
SACM1L catalyses a step that precedes the step catalysed by PI4K2A, PI4K2B [PMID 9405935, 10101268, 10559940, 11279162, 11923287, 12324459 and 1 more]; PI4KA, PI4KB [PMID 9148941, 9405935, 10101268, 10559940, 11279162, 11923287 and 2 more]; PIK3C3, PIK3R4 [PMID 7628435, 8999962, 10766823, 10805725, 14527956, 15602573 and 6 more]; PIK3CG [PMID 14527956].
a 1-phosphatidyl-1D-myo-inositol is consumed under control of PI4K2A [PMID 11279162]; PI4K2B [PMID 12324459]; PI4KA, PI4KB [PMID 9148941]; PIK3C3, PIK3R4 [PMID 7628435]; PIK3CG.
1-phosphatidyl-1D-myo-inositol 3,5-bisphosphate is consumed under control of FIG4 [PMID 17556371]; SACM1L [PMID 14527956].
myo-inositol is consumed under control of CDIPT [PMID 2425833, 8110188, 9407135].
1-phosphatidyl-1D-myo-inositol 3-phosphate is consumed under control of PIKFYVE [PMID 17956977].
1-phosphatidyl-1D-myo-inositol 4-phosphate is consumed under control of PIK3C2A [PMID 7624799, 9113989, 9286278, 9337861, 9514948, 9516481 and 11 more]; PIK3C2B, PIK3R5, PIK3R6 [PMID 7624799, 9113989, 9286278, 9514948, 9516481, 9830063 and 8 more]; PIK3C2G [PMID 7624799, 9113989, 9247130, 9286278, 9514948, 9516481 and 10 more]; PIP4K2B, PIP5KL1; PIP5K1A [PMID 2170402, 9211928, 12422219, 15459103, 15464023, 16707488 and 9 more]; PIP5K1B, PIP5K1C [PMID 9211928, 9535851, 12422219, 15459103, 15464023, 16707488 and 9 more].
CDP-diacylglycerol is consumed under control of CDIPT [PMID 8110188, 9407135].
1-phosphatidyl-1D-myo-inositol 4,5-bisphosphate is consumed under control of PIK3CA [PMID 2174051, 7624799, 7713498, 8246984, 9113989, 10508235 and 13 more]; PIK3CB [PMID 2174051, 7624799, 7713498, 8246984, 9113989, 10508235 and 14 more]; PIK3CD [PMID 2174051, 7624799, 7713498, 8246984, 9113989, 10508235 and 12 more]; PIK3CG [PMID 2174051, 7624799, 7713498, 8246984, 9113989, 12507995 and 2 more]; PIK3R1 [PMID 2174051, 7624799, 7713498, 8246984, 9113989, 12507995 and 3 more]; PIK3R2, PIK3R5 [PMID 2174051, 7624799, 7713498, 8246984, 9113989, 12507995 and 1 more]; PIK3R3 [PMID 2174051, 7624799, 7713498, 8246984, 9113989, 11752399 and 3 more]; PIK3R6 [PMID 7624799, 16476736].
a 1-phosphatidyl-1D-myo-inositol is used to produce 1-phosphatidyl-1D-myo-inositol 3-phosphate, 1-phosphatidyl-1D-myo-inositol 4-phosphate.
1-phosphatidyl-1D-myo-inositol 3,5-bisphosphate is used to produce 1-phosphatidyl-1D-myo-inositol 3-phosphate.
myo-inositol is used to produce a 1-phosphatidyl-1D-myo-inositol; cytidine 5'-monophosphate(2-) [PMID 2425833, 9407135].
1-phosphatidyl-1D-myo-inositol 3-phosphate is used to produce 1-phosphatidyl-1D-myo-inositol 3,5-bisphosphate.
1-phosphatidyl-1D-myo-inositol 4-phosphate is used to produce 1-phosphatidyl-1D-myo-inositol 3,4-bisphosphate [PMID 7624799, 9113989, 9286278, 9514948, 9516481, 9830063 and 10 more]; 1-phosphatidyl-1D-myo-inositol 4,5-bisphosphate.
CDP-diacylglycerol is used to produce a 1-phosphatidyl-1D-myo-inositol, cytidine 5'-monophosphate(2-).
1-phosphatidyl-1D-myo-inositol 4,5-bisphosphate is used to produce 1-phosphatidyl-1D-myo-inositol 3,4,5-trisphosphate [PMID 10508235, 11406365, 12461567, 13678960, 15653324, 15734146 and 11 more].
CDIPT controls production of a 1-phosphatidyl-1D-myo-inositol [PMID 8110188, 9407135]; cytidine 5'-monophosphate(2-) [PMID 2425833, 8110188, 9407135].
FIG4 controls production of 1-phosphatidyl-1D-myo-inositol 3-phosphate [PMID 17556371].
PI4K2A controls production of 1-phosphatidyl-1D-myo-inositol 4-phosphate [PMID 9405935, 10101268, 10559940, 11279162, 11923287, 12324459].
Each of PI4K2B, PI4KA, PI4KB controls production of 1-phosphatidyl-1D-myo-inositol 4-phosphate [PMID 9148941, 9405935, 10101268, 10559940, 11279162, 11923287 and 1 more].
PIK3C2A controls production of 1-phosphatidyl-1D-myo-inositol 3,4-bisphosphate [PMID 7624799, 9113989, 9286278, 9337861, 9514948, 9516481 and 11 more].
PIK3C2B controls production of 1-phosphatidyl-1D-myo-inositol 3,4-bisphosphate [PMID 7624799, 9113989, 9286278, 9514948, 9516481, 9830063 and 8 more].
PIK3C2G controls production of 1-phosphatidyl-1D-myo-inositol 3,4-bisphosphate [PMID 7624799, 9113989, 9247130, 9286278, 9514948, 9516481 and 10 more].
Each of PIK3C3, PIK3R4 controls production of 1-phosphatidyl-1D-myo-inositol 3-phosphate [PMID 7628435].
PIK3CA controls production of 1-phosphatidyl-1D-myo-inositol 3,4,5-trisphosphate [PMID 10508235, 10551845, 11406365, 12461567, 13678960, 15653324 and 7 more].
PIK3CB controls production of 1-phosphatidyl-1D-myo-inositol 3,4,5-trisphosphate [PMID 8246984, 10508235, 10551845, 11406365, 11752399, 11916960 and 9 more].
PIK3CD controls production of 1-phosphatidyl-1D-myo-inositol 3,4,5-trisphosphate [PMID 9113989, 10508235, 11406365, 12461567, 13678960, 15653324 and 6 more].
PIK3CG controls production of 1-phosphatidyl-1D-myo-inositol 3,4,5-trisphosphate [PMID 7624799, 12507995, 16476736]; 1-phosphatidyl-1D-myo-inositol 3-phosphate.
PIK3R1 controls production of 1-phosphatidyl-1D-myo-inositol 3,4,5-trisphosphate [PMID 10551845, 13678960, 19036708].
PIK3R2 controls production of 1-phosphatidyl-1D-myo-inositol 3,4,5-trisphosphate [PMID 9113989].
PIK3R3 controls production of 1-phosphatidyl-1D-myo-inositol 3,4,5-trisphosphate [PMID 8246984, 11752399, 11916960].
PIK3R5 controls production of 1-phosphatidyl-1D-myo-inositol 3,4-bisphosphate [PMID 7624799, 9113989, 9286278, 9514948, 9516481, 9830063 and 8 more]; 1-phosphatidyl-1D-myo-inositol 3,4,5-trisphosphate [PMID 12507995].
PIK3R6 controls production of 1-phosphatidyl-1D-myo-inositol 3,4-bisphosphate [PMID 7624799, 9113989, 9286278, 9514948, 9516481, 9830063 and 8 more]; 1-phosphatidyl-1D-myo-inositol 3,4,5-trisphosphate [PMID 7624799, 16476736].
PIKFYVE controls production of 1-phosphatidyl-1D-myo-inositol 3,5-bisphosphate [PMID 17956977].
PIP4K2B controls production of 1-phosphatidyl-1D-myo-inositol 4,5-bisphosphate [PMID 164238, 7852364, 8841185, 8955136].
PIP5K1A controls production of 1-phosphatidyl-1D-myo-inositol 4,5-bisphosphate [PMID 164238, 2170402, 7852364, 8841185, 8955136].
Each of PIP5K1B, PIP5K1C controls production of 1-phosphatidyl-1D-myo-inositol 4,5-bisphosphate [PMID 164238, 7852364, 8841185, 8955136, 9535851].
PIP5KL1 controls production of 1-phosphatidyl-1D-myo-inositol 4,5-bisphosphate.
SACM1L controls production of 1-phosphatidyl-1D-myo-inositol 3-phosphate [PMID 14527956].
myo-inositol reacts with CDP-diacylglycerol.
Found in complexes with one another: PIK3CG, PIK3R5 [PMID 10358071, 14681455, 20379207, 24587488].
Found in complexes with one another: PIK3CG, PIK3R6 [PMID 10358071, 14681455, 20379207, 24587488].
Found in complexes with one another: PIK3C3, PIK3R4 [PMID 7628435, 14681455, 16467569, 16799551].
Found in complexes with one another: PIK3CA, PIK3R1 [PMID 10372961, 10508235, 11114738, 13678960, 14681455, 15689573 and 7 more].
Found in complexes with one another: PIK3CB, PIK3R3 [PMID 14681455, 20379207, 24587488, 26140278].
Found in complexes with one another: PIK3CD, PIK3R2 [PMID 9113989, 10372961, 10508235, 14681455, 15996891, 16307172 and 4 more].